protein arginine phosphatase
Rhea reaction RHEA:43380

Enzyme classification: EC 3.9.1.2, protein arginine phosphatase
Equation: N(omega)-phospho-L-arginyl-[protein] + H2O = L-arginyl-[protein] + phosphate
Participants:
- N(omega)-phospho-L-arginyl-[protein]: GENERIC:10533; reactive part N(omega)-phospho-L-arginine residue (CHEBI:83226)
- H2O [water]: CHEBI:15377; formula H2O, charge 0; SMILES O
- L-arginyl-[protein]: GENERIC:10532; reactive part L-arginine residue (CHEBI:29965)
- phosphate [hydrogenphosphate]: CHEBI:43474; formula HO4P, charge -2; SMILES O=P([O-])([O-])O
Reaction SMILES (left to right): *N[C@@H](CCCNC(=[NH2+])NP(=O)([O-])[O-])C(*)=O.[H]O[H]>>*N[C@@H](CCCNC(N)=[NH2+])C(*)=O.O=P([O-])([O-])O
Status: approved, chemically balanced.
Gene Ontology function: GO:0098627 protein arginine phosphatase activity
Cross-references: MetaCyc RXN8J2-139

Enzymes curated in Swiss-Prot (2 proteins, 2 organisms):
- Bacillus subtilis (strain 168): ywlE, Protein-arginine-phosphatase (P39155; experimental; PMID:23770242)
- Geobacillus stearothermophilus (Bacillus stearothermophilus): ywle, Protein-arginine-phosphatase (S0F332; experimental; PMID:23770242)

Literature: PMID:23770242, PMID:24825175
